Organism: Caenorhabditis elegans

Receptors in cell-cell communication lists:
- daf-2 (Insulin-like receptor): listed by Armingol 2022; Insulin signaling; secreted; ILP to IGFR; literature supported

Ligand: ins-4
Protein name: Probable insulin-like peptide beta-type 1